Organism: Escherichia coli K-12 MG1655
Source: ECMDB

Proteins
1-deoxy-D-xylulose 5-phosphate reductoisomerase (dxr, b0173, P45568); 1-deoxy-D-xylulose-5-phosphate synthase (dxs, b0420, P77488); 2-C-methyl-D-erythritol 2,4-cyclodiphosphate synthase (ispF, b2746, P62617); 2-C-methyl-D-erythritol 4-phosphate cytidylyltransferase (ispD, b2747, Q46893); 4-diphosphocytidyl-2-C-methyl-D-erythritol kinase (ispE, b1208, P62615); 4-hydroxy-3-methylbut-2-en-1-yl diphosphate synthase (ispG, b2515, P62620); 4-hydroxy-3-methylbut-2-enyl diphosphate reductase (ispH, b0029, P62623); Acetyl-CoA acetyltransferase (atoB, b2224, P76461); Geranyltranstransferase (ispA, b0421, P22939); Isopentenyl-diphosphate Delta-isomerase (idi, b2889, Q46822); Octaprenyl-diphosphate synthase (ispB, b3187, P0AD57); Probable acetyl-CoA acetyltransferase (yqeF, b2844, Q46939); Undecaprenyl pyrophosphate synthase (uppS, b0174, P60472)

Metabolites
1-Deoxy-D-xylulose 5-phosphate; 1-Hydroxy-2-methyl-2-butenyl 4-diphosphate; 2-C-Methyl-D-erythritol-2,4-cyclodiphosphate; 2-C-Methyl-D-erythritol-4-phosphate; 2-Phospho-4-(cytidine 5'-diphospho)-2-C-methyl-D-erythritol; 4-(Cytidine 5'-diphospho)-2-C-methyl-D-erythritol; ADP; Acetoacetyl-CoA; Acetyl-CoA; Adenosine triphosphate; Carbon dioxide; Coenzyme A; Cytidine monophosphate; Cytidine triphosphate; D-Glyceraldehyde 3-phosphate; Dimethylallylpyrophosphate; Farnesyl pyrophosphate; Geranyl diphosphate; Geranyl-PP; Hydrogen ion; Isopentenyl pyrophosphate; NAD; NADH; NADP; NADPH; Octaprenyl diphosphate; Pyrophosphate; Pyruvic acid; Undecaprenyl diphosphate; Water

Reactions of these enzymes among the pathway's metabolites
1. D-Glyceraldehyde 3-phosphate + Pyruvic acid + Hydrogen ion => 1-Deoxy-D-xylulose 5-phosphate + Carbon dioxide; enzyme: 1-deoxy-D-xylulose-5-phosphate synthase (dxs)
2. D-Glyceraldehyde 3-phosphate + Hydrogen ion => Carbon dioxide + 1-Deoxy-D-xylulose 5-phosphate; enzyme: 1-deoxy-D-xylulose-5-phosphate synthase (dxs)
3. 4-(cytidine 5'-diphospho)-2-C-methyl-D-erythritol + Adenosine triphosphate + 4-(Cytidine 5'-diphospho)-2-C-methyl-D-erythritol => Adenosine diphosphate + Hydrogen ion + 2-phospho-4-(cytidine 5'-diphospho)-2-C-methyl-D-erythritol + ADP + 2-Phospho-4-(cytidine 5'-diphospho)-2-C-methyl-D-erythritol; enzyme: 4-diphosphocytidyl-2-C-methyl-D-erythritol kinase (ispE)
4. 2-phospho-4-(cytidine 5'-diphospho)-2-C-methyl-D-erythritol + 2-Phospho-4-(cytidine 5'-diphospho)-2-C-methyl-D-erythritol => Cytidine monophosphate + 2-C-Methyl-D-erythritol-2,4-cyclodiphosphate; enzyme: 2-C-methyl-D-erythritol 2,4-cyclodiphosphate synthase (ispF)
5. 2 Acetyl-CoA <=> Acetoacetyl-CoA + Coenzyme A (R00238; PMID 21988831); enzyme: Acetyl-CoA acetyltransferase (atoB), Probable acetyl-CoA acetyltransferase (yqeF)
6. Isopentenyl pyrophosphate <=> Dimethylallylpyrophosphate; enzyme: Isopentenyl-diphosphate Delta-isomerase (idi)
7. Dimethylallylpyrophosphate + Isopentenyl pyrophosphate => Pyrophosphate + Geranyl-PP; enzyme: Geranyltranstransferase (ispA)
8. Geranyl-PP + Isopentenyl pyrophosphate => Pyrophosphate + Farnesyl pyrophosphate; enzyme: Geranyltranstransferase (ispA)
9. Farnesyl pyrophosphate + 5 Isopentenyl pyrophosphate => 5 Pyrophosphate + Octaprenyl diphosphate; enzyme: Octaprenyl-diphosphate synthase (ispB)

Pathway: Terpenoid backbone biosynthesis (ec00900)